Reaction: FAD + Decanoyl-CoA <-> FADH2 + trans-Dec-2-enoyl-CoA (SABIO-RK)

Homo sapiens: medium-chain-acyl-CoA dehydrogenase (EC 1.3.8.7), ACADM (P11310). Source: Purification and properties of short chain acyl-CoA, medium chain acyl-CoA, and isovaleryl-CoA dehydrogenases from human liver (PMID 3597357).
  Decanoyl-CoA + FAD => FADH2 + trans-Dec-2-enoyl-CoA; tissue liver; activated by Phenazine methosulfate
  FAD + Decanoyl-CoA => trans-Dec-2-enoyl-CoA + FADH2; tissue liver; activated by Electron-transferring flavoprotein
  Decanoyl-CoA + FAD => FADH2 + trans-Dec-2-enoyl-CoA; tissue liver; activated by Phenazine methosulfate; pH 8, 32 °C; kcat/Km(Decanoyl-CoA) 1.49e+06 M^-1 s^-1, concentration(Phenazine methosulfate) 0.003 M, concentration(unknown compound) 0.004 to 0.01 mg/ml, Km(Decanoyl-CoA) 9.1e-06 M, kcat 13.6 s^-1, concentration(Decanoyl-CoA) 0.0001 M, concentration(FAD) 0.0001 M
Rattus norvegicus: medium-chain-acyl-CoA dehydrogenase (EC 1.3.8.7), Acadm (P08503). Source: Purification and characterization of short-chain, medium-chain, and long-chain acyl-CoA dehydrogenases from rat liver mitochondria. Isolation of the holo- and apoenzymes and conversion of the apoenzyme to the holoenzyme (PMID 3968063).
  FAD + Decanoyl-CoA => FADH2 + trans-Dec-2-enoyl-CoA; tissue liver; activated by Phenazine methosulfate; pH 8, 32 °C; kcat/Km(Decanoyl-CoA) 4.67e+06 M^-1 s^-1, concentration(FAD) 0.003 M, concentration(Decanoyl-CoA) 0.0001 M, Km(Decanoyl-CoA) 5.4e-06 M, concentration(FAD) 0.0001 M, kcat 25.2 s^-1, concentration(unknown compound) 0.001 to 0.01 mg/ml
Rattus norvegicus: long-chain-acyl-CoA dehydrogenase (EC 1.3.8.8), Acadl (P15650). Source: Purification and characterization of short-chain, medium-chain, and long-chain acyl-CoA dehydrogenases from rat liver mitochondria. Isolation of the holo- and apoenzymes and conversion of the apoenzyme to the holoenzyme (PMID 3968063).
  FAD + Decanoyl-CoA => FADH2 + trans-Dec-2-enoyl-CoA; tissue liver; activated by Phenazine methosulfate; pH 8, 32 °C; kcat 4.5 s^-1, concentration(Decanoyl-CoA) 0.0001 M, concentration(Phenazine methosulfate) 0.003 M, concentration(unknown compound) 0.002 to 0.02 mg/ml, Km(Decanoyl-CoA) 2.43e-05 M, concentration(FAD) 0.0001 M, kcat/Km(Decanoyl-CoA) 1.9e+05 M^-1 s^-1